Organism: Homo sapiens
Type: transporter
Location: Membrane; Multi-pass membrane protein
General function: Involved in transporter activity
Specific function: Mediates the Na(+)-independent transport of organic anions such as the thyroid hormones T3 (triiodo-L-thyronine), T4 (thyroxine) and rT3, and of estrone-3-sulfate and taurocholate
Domains: Kazal_2 (PF07648), OATP (PF03137)

Associated metabolites
Taurocholic acid (PMID 11316767); 1beta-Hydroxycholic acid; 3b-Hydroxy-5-cholenoic acid; 3b,4b,7a,12a-Tetrahydroxy-5b-cholanoic acid; 3alpha,7alpha,12beta-Trihydroxy-5beta-cholanoic acid; 2b,3a,7a,12a-Tetrahydroxy-5b-cholanoic acid; 3a,4b,7a-Trihydroxy-5b-cholanoic acid; 1b,3a,12a-Trihydroxy-5b-cholanoic acid; 12-Ketodeoxycholic acid; 3a,4b,12a-Trihydroxy-5b-cholanoic acid; 3a,7a,12a,19-Tetrahydroxy-5b-cholanoic acid; 3b,12a-Dihydroxy-5a-cholanoic acid; 3alpha,7alpha-Dihydroxycoprostanic acid; 3b,7a-Dihydroxy-5b-cholanoic acid; 3a,6a,7b-Trihydroxy-5b-cholanoic acid; 3a,6b,7b,12a-Tetrahydroxy-5b-cholanoic acid; 1,3,12-Trihydroxycholan-24-oic acid; 3b,7a,12a-Trihydroxy-5a-Cholanoic acid; 3a,6b,7b,12b-Tetrahydroxy-5b-cholanoic acid; Allolithocholic acid; 3a,7a-Dihydroxycholanoic acid; 12a-Hydroxy-3-oxocholadienic acid; 3a,7b,12b-Trihydroxy-5b-cholanoic acid; 7-Ketodeoxycholic acid; 3b,7b,12a-Trihydroxy-5b-cholanoic acid; 3a,6b,7a,12a-Tetrahydroxy-5b-cholanoic acid; 3,7-Dihydroxy-12-oxocholanoic acid; 2b,3a,7a-Trihydroxy-5b-cholanoic acid; 3a,12b-Dihydroxy-5b-cholanoic acid; 1b,3a,7a-Trihydroxy-5b-cholanoic acid; 3a,6b,7b-Trihydroxy-5b-cholanoic acid; 3b,7a,12a-Trihydroxy-5b-cholanoic acid; 3b,7b,12a-Trihydroxy-5a-Cholanoic acid; 3a,7b,12a-Trihydroxy-5a-Cholanoic acid; 1,3,7,12-Tetrahydroxycholan-24-oic acid; 3a,4b,7a,12a-Tetrahydroxy-5b-cholanoic acid; 3b,12a-Dihydroxy-5b-cholanoic acid; 7a,12a-Dihydroxy-3-oxo-4-cholenoic acid; 7-Hydroxy-3-oxocholanoic acid; Nutriacholic acid; 3-Oxo-4,6-choladienoic acid; Allodeoxycholic acid; 3-Oxocholic acid; 7alpha-Hydroxy-3-oxo-5beta-cholan-24-oic acid; Allocholic acid; alpha-Muricholic acid; Allochenodeoxycholic acid; Chenodeoxycholic acid; 6a,12a-Dihydroxylithocholic acid; Chenodeoxycholic acid disulfate; Coprocholic acid; Cholic acid; Deoxycholic acid; Deoxycholic acid disulfate; Isohyodeoxycholic acid; Isoursodeoxycholic acid; Isoallolithocholic acid; Isolithocholic acid; Hyodeoxycholic acid; Hyocholic acid; Lithocholic acid; Murocholic acid; Muricholic acid; Sulfolithocholic acid; Ursocholic acid; Ursodeoxycholic acid; 4a-Carboxy-4b-methyl-5a-cholesta-8,24-dien-3b-ol; Bisnorcholic acid; Trihydroxycoprostanoic acid; Varanic acid; 7-Sulfocholic acid; (3a,5b,7a)-23-Carboxy-7-hydroxy-24-norcholan-3-yl-b-D-Glucopyranosiduronic acid; 12b-Hydroxy-5b-cholanoic acid; 7b,12a-Dihydroxycholanoic acid; 7a,12b-dihydroxy-5b-Cholan-24-oic acid; 7a-Hydroxy-5b-cholanic acid; Glycochenodeoxycholate-3-sulfate; 3-Sulfodeoxycholic acid; Chenodeoxycholic acid sulfate; Isodeoxycholic acid; 3beta,12beta-Dihydroxy-5beta-cholanoic acid; Chenodeoxycholic acid 3-sulfate; Ursodeoxycholic acid 3-sulfate; Chenodeoxyglycocholic acid; Estrone sulfate; Penicillin G (PMID 10873595)

Gene Ontology
Component: cell part; membrane
Function: transporter activity
Process: transport; establishment of localization

References
PMID 14702039, PMID 15489334, PMID 18669648, PMID 18691976, PMID 15302935, PMID 11780052, PMID 18220336, PMID 10873595, PMID 11316767

Protein: Solute carrier organic anion transporter family member 4A1 (gene SLCO4A1, UniProt Q96BD0, HMDBP03202, locus 20q13.33); also called Colon organic anion transporter, OATP-E, OATP-RP1, OATP4A1, OATPRP1, Organic anion transporter polypeptide-related protein 1, Organic anion-transporting polypeptide E, POAT, Sodium-independent organic anion transporter E, Solute carrier family 21 member 12